Modelling the Control of DNA Replication in Fission Yeast (CellML model, repository ModelEngineering/ExplorerSB)

Publication: PMID 9256450

This CellML model runs in both COR and OpenCell to replicate the results in the original published paper. The units have been checked and they are consistent. Please note that this CellML model is based on the equations from the main body of the paper, not the appendix, and so it does not reproduce the cyclical graphs in the paper. The model does however produce results which match the first cycle of the graphs in the paper. Until events can be described in CellML we are unable to capture the switches in this model.
ABSTRACT: A central event in the eukaryotic cell cycle is the decision to commence DNA replication (S phase). Strict controls normally operate to prevent repeated rounds of DNA replication without intervening mitoses ("endoreplication") or initiation of mitosis before DNA is fully replicated ("mitotic catastrophe"). Some of the genetic interactions involved in these controls have recently been identified in yeast. From this evidence we propose a molecular mechanism of "Start" control in Schizosaccharomyces pombe. Using established principles of biochemical kinetics, we compare the properties of this model in detail with the observed behavior of various mutant strains of fission yeast: wee1(-) (size control at Start), cdc13Delta and rum1(OP) (endoreplication), and wee1(-) rum1Delta (rapid division cycles of diminishing cell size). We discuss essential features of the mechanism that are responsible for characteristic properties of Start control in fission yeast, to expose our proposal to crucial experimental tests.
The original paper reference is cited below:
Modeling the control of DNA replication in fission yeast, Bela Novak and John J. Tyson, 1997, Proceedings of the National Academy of Sciences, 94, 9147-9152. PubMed ID: 9256450
Please note that the following switches in the published model are not included in the CellML description: (i) When SPF crosses 0.1 from below, S phase is initiated (Start). (ii) When UbE crosses 0.1 from above, the cell divides functionally (mass->mass/2), although visible cytokinesis may be delayed. (iii) 60 min after Start, kp is divided by 2, and at cell division kp is multiplied by 2. (taken from Table 1 of the cited reference).
(i) When SPF crosses 0.1 from below, S phase is initiated (Start).
(ii) When UbE crosses 0.1 from above, the cell divides functionally (mass->mass/2), although visible cytokinesis may be delayed.
(iii) 60 min after Start, kp is divided by 2, and at cell division kp is multiplied by 2.

Component rate_constants
  values: k1 = 0.015 first order rate constant, k2_ = 0.05 first order rate constant, k3 = 0.09375 first order rate constant, k4 = 0.1875 first order rate constant, k5 = 0.00175 first order rate constant, k6_ = 0 first order rate constant, k7 = 100 first order rate constant, k7r = 0.1 first order rate constant, k8 = 10 first order rate constant, k8r = 0.1 first order rate constant, ku = 0.2 first order rate constant, kp = 3.25 first order rate constant, kur = 0.1 first order rate constant, ku2 = 1 first order rate constant, kur2 = 0.3 first order rate constant, kc = 1 first order rate constant, kcr = 0.25 first order rate constant, kw = 1 first order rate constant, kwr = 0.25 first order rate constant, ki = 0.4 first order rate constant, kir = 0.1 first order rate constant, mu = 0.00495 first order rate constant, Kmu2 = 0.05, Kmur2 = 0.05, Kmi = 0.01, Kmir = 0.01, Kmw = 0.1, Kmwr = 0.1, Kmu = 0.01, Kmur = 0.01, Kmc = 0.1, Kmcr = 0.1, Kmp = 0.001, V2 = 0.25 first order rate constant, V2_ = 0.0075 first order rate constant, V6 = 7.5 first order rate constant, V6_ = 0.0375 first order rate constant, V25 = 0.5 first order rate constant, V25_ = 0.025 first order rate constant, Vw = 0.35 first order rate constant, Vw_ = 0.035 first order rate constant
  k2 = V2_ * (1 - UbE) + V2 * UbE
  k6 = V6_ * (1 - UbE2) + V6 * UbE2
  kwee = Vw_ * (1 - Wee1) + Vw * Wee1
  k25 = V25_ * (1 - Cdc25) + V25 * Cdc25
Component concentration_variables
  values: alpha = 0.25, beta = 0.05
  MPF = G2K + beta * PG2
  SPF = MPF + alpha * G1K
Component G2K
  values: G2K = 0
  d(G2K)/dtime = k1 + k25 * PG2 + (k7r + k4) * G2R - (k2 + kwee + k7 * R) * G2K
Component R
  values: R = 0.4
  d(R)/dtime = k3 + (k7r + k2 + k2_) * (G2R + PG2R) + (k8r + k6_) * G1R - (k4 * R + k7 * R * (G2K + PG2) + k8 * R * G1K + kp * R * SPF * mass / (Kmp + R))
Component G1K
  values: G1K = 0
  d(G1K)/dtime = k5 + (k8r + k4) * G1R - (k6 + k8 * R) * G1K
Component G2R
  values: G2R = 0
  d(G2R)/dtime = k7 * R * G2K - (k7r + k4 + k2 + k2_) * G2R
Component IE
  values: IE = 0
  d(IE)/dtime = ki * MPF * (1 - IE) / (Kmi + 1 - IE) - kir * IE / (Kmir + IE)
Component UbE2
  values: UbE2 = 0
  d(UbE2)/dtime = ku2 * MPF * (1 - UbE2) / (Kmu2 + 1 - UbE2) - kur2 * UbE2 / (Kmur2 + UbE2)
Component Wee1
  values: Wee1 = 0
  d(Wee1)/dtime = kwr * (1 - Wee1) / (Kmwr + 1 - Wee1) - kw * MPF * Wee1 / (Kmw + Wee1)
Component PG2
  values: PG2 = 0
  d(PG2)/dtime = kwee * G2K + (k7r + k4) * PG2R - (k25 + k2 + k7 * R) * PG2
Component G1R
  values: G1R = 0
  d(G1R)/dtime = k8 * R * G1K - (k8r + k4 + k6_) * G1R
Component PG2R
  values: PG2R = 0
  d(PG2R)/dtime = k7 * R * PG2 - (k7r + k4 + k2 + k2_) * PG2R
Component UbE
  values: UbE = 1
  d(UbE)/dtime = ku * IE * (1 - UbE) / (Kmu + 1 - UbE) - kur * UbE / (Kmur + UbE)
Component mass
  values: mass = 0.5
  d(mass)/dtime = mu * mass
Component Cdc25
  values: Cdc25 = 0
  d(Cdc25)/dtime = kc * MPF * (1 - Cdc25) / (Kmc + 1 - Cdc25) - kcr * Cdc25 / (Kmcr + Cdc25)
Component Cig2_total
  Cig2_total = G1K + G1R
Component Rum1_total
  Rum1_total = R + G1R + G2R + PG2R
Component Cdc13_total
  Cdc13_total = G2K + G2R + PG2 + PG2R